Curated chemical-gene interactions, Comparative Toxicogenomics Database
Organism: Ictalurus punctatus

The compound results in increased expression of protein:
- FOS (PMID 16696183)

Compound: Pentachlorophenol (MeSH D010416)
